ACVR1: pathway-derived functional interactions
Reactome functional interaction network. Organism: Homo sapiens.

ACVR1 acts on [activation] SMAD1, SMAD5, SMAD9.
ACVR1 is acted on by [expression control] ZNF263.
ACVR1 is functionally linked, without direction, to [same complex, shared input] ACVR2A, AMH, AMHR2, BMP7, BMPR2.
ACVR1 is functionally linked, without direction, to [same complex] FKBP1A.
ACVR1 is functionally linked, without direction, to [shared input] INHBA.